Regulon: pamR regulon
Organism: Bacillus subtilis 168
Source: SubtiWiki
MarR/DUF24 family transcription factor
Locus: BSU_04770

Repressed targets (4):
Operon pdcF-ydcG-pamR
  - pdcF, polysaccharide deacetylase co-factor
  - ydcG (BSU_04760), unknown
  - pamR (BSU_04770), MarR/DUF24 family transcription factor
- ydcF (BSU_04750), unknown
